# benzenediol:oxygen oxidoreductase
KEGG reaction R00083

[Equation]
Oxygen + 4 Benzenediol <=> 4 Semiquinone + 2 H2O

[Compounds]
* H2O (C00001, H2O)
* Oxygen (C00007, O2)
* Benzenediol (C01785, C6H6O2)
* Semiquinone (C05309)

[Enzymes]
* laccase (EC 1.10.3.2)

[Comment]
* general reaction

[Cross-references]
* RHEA: 11279
